MNXR173025: [acyl-carrier-protein] S-malonyltransferase

Reaction: malonyl-CoA + acyl carrier protein = CoA + Malonyl-[acyl-carrier protein]
Not balanced or not checked.
EC numbers: 2.3.1.39 ([acyl-carrier-protein] S-malonyltransferase)

The same reaction in each source database:
- SABIO-RK 1767: Malonyl-CoA + Holo-[acyl-carrier protein] = Coenzyme A + Malonyl-[acyl-carrier protein]
